versicolorin B biosynthesis

Source: MetaCyc pathway diagram

Processes:
1. NADPH + O2 + H+ + (1'S,5'S)-averufin => H2O + hydroxyversicolorone + NADP+
   catalysed by: CypX
2. NADPH + H+ + O2 + hydroxyversicolorone => H2O + NADP+ + versiconal hemiacetal acetate
   catalysed by: MoxY
3. H2O + versiconal hemiacetal acetate => H+ + acetate + versiconal
   catalysed by: EstA (inhibited by dichlorvos)
4. H+ + versiconal + NADPH => versiconol + NADP+
   catalysed by: versiconal hemiacetal acetate reductase
5. hydroxyversicolorone + NADPH => NADP+ + versicolorone
   catalysed by: versiconal hemiacetal acetate reductase
6. H+ + NADPH + O2 + versicolorone => versiconol acetate + NADP+ + H2O
   catalysed by: MoxY
7. NADPH + versiconal hemiacetal acetate => NADP+ + versiconol acetate
   catalysed by: versiconal hemiacetal acetate reductase
8. H2O + versiconol acetate => acetate + versiconol
   catalysed by: EstA (inhibited by dichlorvos)
9. versiconal => H2O + versicolorin B
   catalysed by: Vbs (inhibited by versicolorin B)

Identifier: PWY-5955
